N-(3-pyridylmethyl)pyrrolidine
Homo sapiens, Comparative Toxicogenomics Database, MeSH C069076

Effects on cell and tissue processes:
- N-(3-pyridylmethyl)pyrrolidine results in decreased histamine secretion mediated by immunoglobulin, in Basophils (PMID 15105971)
